Operon: lysA
Species: Escherichia coli K-12 MG1655
Database: RegulonDB 14.5
Location: 2977637-2978899, reverse strand
Promoter sequences: the transcription start is the capital letter

Genes in order:
1. lysA (b2838): diaminopimelate decarboxylase

Transcription units:
- lysA, from promoter lysAp (sigma70), start -52 from lysA, sequence ctcgcaatccggtaatccatatcatttttgcatagactcgacataaatcgatattttttaTtctttttatgatgtggcgta; activated by ArgP, LysR. Unrated evidence, PMID 6411928.
